EC 3.5.1.23: ceramidase (BRENDA) (part 5 of 10)
Reaction: a ceramide + H2O = a carboxylate + sphingosine
Molecular weight in Homo sapiens: 13000 Da (alpha,beta, 1 * 13000 + 1 * 40000, SDS-PAGE, treatment with beta-mercaptoethanol) [Bernardo 1995]; 40000 Da (alpha,beta, 1 * 13000 + 1 * 40000, SDS-PAGE, treatment with beta-mercaptoethanol) [Bernardo 1995]; 50000 Da (SDS-PAGE) [Bernardo 1995]; 13000 Da (alpha,beta, 1 * 13000 + 1 * 40000, SDS-PAGE, deglycosylation reduces beta unit weight to 28000 Da) [Linke 1999]; 40000 Da (alpha,beta, 1 * 13000 + 1 * 40000, SDS-PAGE, deglycosylation reduces beta unit weight to 28000 Da) [Linke 1999]; 50000 Da (nonreducing SDS-PAGE) [Linke 1999]; 13000 Da (x * 13000 + x * 40000, alpha- and beta-subunit, recombinant AC from CHO cells contains two distinct beta-subunits likely due to C-terminal processing, SDS-PAGE) [He 2003]; 40000 Da (x * 13000 + x * 40000, alpha- and beta-subunit, recombinant AC from CHO cells contains two distinct beta-subunits likely due to C-terminal processing, SDS-PAGE) [He 2003]; 150000 Da (gel filtration) [He 2003]; 116000 Da (x * 116000, SDS-PAGE) [Ohlsson 2007]; 13000 Da (processed mature heterodimeric enzyme, alpha subunit) [Mao 2008]; 28000 Da (apparent molecular weight, deglycosylated beta subunit) [Mao 2008]; 31000 Da (SDS-PAGE and Western blot analysis) [Mao 2008]; 31300 Da (theoretical value, Western blot analysis shows a molecular mass close to the predicted one) [Mao 2008]; 31600 Da (theoretical value, Western blot analysis shows a molecular mass close to the predicted one) [Mao 2008]; 40000 Da (processed mature heterodimeric enzyme, beta subunit) [Mao 2008]; 54000 Da (synthesized as a polypeptide of 395 amino acids, 53 - 55 kDa) [Mao 2008]; 118000 Da (isoform 2) [Mao 2008]; 142000 Da (isoform 1) [Mao 2008]; 31000 Da (x * 31000, alkaline ceramidase, SDS-PAGE) [Canals 2011]; 53000 Da (x * 53000, acid ceramidase, SDS-PAGE) [Canals 2011]; 116000 Da (x * 116000, neutral ceramidase, SDS-PAGE) [Canals 2011]; 13000 Da (x * 40000 + 1 * 13000) [Park 2010]; 40000 Da (x * 40000 + 1 * 13000) [Park 2010]; 53000 Da [Park 2010]; 13000 Da (x * 13000, SDS-PAGE) [Beckham 2012]; 14000 Da (1 * 14000 + 1 * 40000, SDS-PAGE) [Alves 2013]; 40000 Da (1 * 14000 + 1 * 40000, SDS-PAGE) [Alves 2013]
pH optimum in Homo sapiens: 3.8-4.3 [Bernardo 1995]; 3.7-4.2 [Linke 1999]; 4.5 (ceramidase reaction, distinct pH-optima for the degradative and synthetic reaction) [He 2003]; 5.5-6 (ceramide synthesis reaction, distinct pH-optima for the degradative and synthetic reaction) [He 2003]; 7.5 (assay at) [Hwang 2005, Sakamoto 2018]; 7.5 [Galadari 2006]; 8 (assay at) [Monick 2004]; 6-8 [Duan 2007b]; 6.8 (synthesis of N-palmitoylsphingosine) [Ohlsson 2007]; 7.5 (hydrolysis of N-octanoylsphingosine) [Ohlsson 2007]; 4.5 [Mao 2008, Cheng 2013]; 7 [Mao 2008]; 8.5 [Mao 2008]; 9 [Mao 2008]; 9.5 [Mao 2008]; 4.5 (activity assay) [Lucki 2009]; 9 (activity assay) [Sun 2009]; 5 (acid ceramidase, assay at) [Xu 2010]; 7 (neutral ceramidase, assay at) [Xu 2010]; 9.4 (alkaline ceramidase, assay at) [Xu 2010]; 9 (assay at) [Hu 2010]; 7.5-9 [Sun 2010]; 4.5 (acid ceramidase) [Canals 2011]; 7-9 (neutral ceramidase) [Canals 2011]; 8.5-9.5 (alkaline ceramidase) [Canals 2011]; 7.4 (assay at) [Pizzirani 2015]; 4.5 (assay at) [Morad 2013, Bhabak 2012a, Bhabak 2012b, Bhabak 2013a, Camacho 2013, Ordonez 2019]; 7.5-8.5 [Ito 2014]; 7 (assay at) [Bhabak 2012a, Bhabak 2012b, Bhabak 2013a, Bhabak 2013b]
pH range in Homo sapiens: 3.5-4.6 [Bernardo 1995]; 6-9 [Xu 2006]
Temperature optimum in Homo sapiens: 37 °C (assay at) [He 2003, Hwang 2005, Galadari 2006, Xu 2006, Monick 2004, Hu 2010, Sun 2010, Pizzirani 2015, Morad 2013, Bhabak 2012a, Bhabak 2012b, Bhabak 2013a, Bhabak 2013b, Camacho 2013, Ordonez 2019, Sakamoto 2018]; 37 °C (activity assay) [Lucki 2009, Sun 2009]; 37 assay at [Gebai 2018]
Stability in Homo sapiens: resistant to trypsin digestion [Duan 2007b]
Storage in Homo sapiens: -80°C, several months, no significant loss of activity [Linke 1999]
Crystal structure in Homo sapiens: crystallization of recombinant truncated enzyme, X-ray diffraction structure determination and analysis at 2.6 A resolution [Coant 2019]; purified recombinant wild-type and mutant BRIL-fusion ACER3 enzyme reconstituted into 10:1 monoolein:cholesterol at a ratio of 1:1.5 protein:lipid by weight, from precipitant solution consisting of 34-40% PEG 400, 0.1 M HEPES, pH 7.5, 75 mM magnesium sulfate, and 5% DMSO, 5 days, X-ray diffraction structure determination and analysis at 2.70-2.85 A resolution [Vasiliauskaite-Brooks 2018]; purified recombinant ADIPOR2 complexed with a free fatty acid molecule, X-ray diffraction structure determination and analysis [Vasiliauskaite-Brooks 2017]; purified recombinant N-glycosylated extracellular region of nCDase in complex with phosphate, X-ray diffraction structure determination and analysis at 2.6 A resolution [Malinina 2015]; purified recombinant His6-tagged extracellular domain of nCDase, residues 99-780, in complex with phosphate, hanging drop vapor diffusion, mixing of equal volumes of 3 mg/ml protein in 100 mM NaCl, 10 mM HEPES, pH 7.0, with reservoir solution containing 0.2 M Li2SO4, 10% PEG 1000, and 0.1 M citrate-phosphate, pH 4.6, at 16°C, X-ray diffraction structure determination and analysis at 2.6 A resolution, molecular replacement using Pseudomonas aeruginosa bCDase structure, PDB ID 2ZWS, as template [Airola 2015]
Cloning in Homo sapiens: overexpression in CHO cells and in normal human skin fibroblasts [He 2003]; expression of the N-terminally GFP-tagged enzyme lacking the 19 amino acid N-terminal extension in HEK-293 and MCF7 cells exclusively in mitohcondria, expression of the longer enzyme version cloned from kidney resulted in localization of the recombinant enzyme in the plasma membrane of HEK-293 cells [Hwang 2005]; expression in Saccharomyces cerevisiae enzyme-deficient doubleknockout strain.ypc1.ydc1 microsomes under control of the Gal1 promoter [Galadari 2006]; the gene encoding CER2 is located on chromosome 9, cloning from a liver cDNA library, functional expression of CER2 in HeLa cells showing 20fold increased enzyme activity in microsomes [Xu 2006]; functional overexpression of N-terminally C-myc-tagged enzyme, residues 1-1218, in 293T cells using a retroviral vector, in cell culture supernatant, recombinant retrovirus from 293T cell supernatant is used to infect C2C12 myoblasts [Chavez 2005]; expression analysis of isozymes during keratinocyte differentiation, expression levels in undifferentiated, early-stage and advanced-stage cells, and in whole epidermis by RT-PCR [Houben 2006]; overexpression in CHO cells [Park 2006]; the human ASAH1 promoter is cloned [Lucki 2009]; acid ceramidase maps to 8p22, the region of chromosome 8 most frequently deleted in prostate cancer. Regulation of gene expression by acid ceramidase in prostate cancer cells, overview [Liu 2009]; transient expression of FLAG-tagged ACER3 in HSC-1 cells. ACER2 overexpression in HeLa cells, knockdown by RNA interference with ACER2-specific siRNA [Mao 2010]; transient overexpression of FLAG-tagged ACER3 in HSC-1 cells [Hu 2010]; expression of FLAG-tagged wild-type ACER2 and FLAG-tagged ACER2 mutants in Saccharomyces cerevisiae mutant cell microsomes, DELTAypc1 and DELTAydc1, that lack endogenous ceramidase activity [Sun 2010]; acid ceramidase is expressed in Sf21 insect cells [Canals 2011]; expressed in CHO cells [Park 2010]; gene ASAH1, expression analysis [Lucki 2012a, Camacho 2013]; DNA and amino acid determination, phylogenetic tree, genetic structure [Ito 2014]; recombinant expression in insect cells [Bhabak 2012a]; recombinant expression in Spodoptera frugiperda Sf9 cells [Bhabak 2012b]; radiation-induced acid ceramidase gene transactivation by activator protein 1 binding on the proximal promoter is sensitive to inhibition of de novo ceramide biosynthesis, as demonstrated by promoter reporter and ChIP-qPCR analyses [Cheng 2013]
Cloning in Homo sapiens: gene ASAH1, in vitro translation of FLAG-tagged enzyme from the pCMV6-XL5-ASAH1 plasmid and transient expression in H295R cells [Lucki 2012b]; gene ASAH1, DNA and amino acid sequence determination and analysis, genotyping, semi-quantitative enzyme expression analysis [Alves 2013]; recombinant expression in insect cells of active truncated enzyme, consisting of the extracellular region (residues 99-780) and lacking the short intracellular region (residues 1-12), the transmembrane domain (residues 12-34), and the flexible O-glycosylated mucin box (residues 34-99) [Coant 2019]; recombinant expression of adenoviral vector expressing the human acid ceramidase (Ad-ASAH1) gene in human OBA-9 cells. ASAH1-over-expressing OBA-9 cells show significantly lower mRNA expressions of caspase-3 as well as the percentage of Annexin V-positive cells, when compared to controls. In response to stimulation with Porphyromonas gingivalis, ASAH1-overexpressing OBA-9 cells produce less TNF-alpha, IL-6, and IL1beta pro-inflammatory cytokines than observed in OBA-9 cells transduced with Ad-control vector, quantitative real-time PCR expression analysis [Azuma 2018]; gene ASAH1, recombinant overexpression in HEK-293 cells from pLenti6.3/TO/V5-DEST vector [Ferraz 2016]; cloning of human nCDase gene in pLenti6.3/TO/V5 and recombinant expression in HCT-116 cells and in cells transfected with the Golgi-targeted bacterial ceramidase and sphingomyelinase [Sakamoto 2018]; gene ASAH1, recombinant overexpression in HEK-293T/17 cells, quantitative real-time RT-PCR enzyme expression analysis [Tan 2019]; gene bwa, recombinant expression of His-tagged wild-type and mutant enzymes, the endogenous signal peptide comprising the first 21 residues is replaced by the melittin signal peptide (MKFLVNVALVFMVVYISYIYA) followed by a His6-tag. Constructs encompassed residues 22 to 395 of homologues from human (UniProt Q13510 variant Ile93Val), nmr (Heterocephalus glaber, UniProt A0A0P6JG37 variant Asn348Ser), or cmw (Balaenoptera acutorostrata scammoni, RefSeq XP_007174053). The latter two homologues are codon-optimized [Gebai 2018]; gene bwa, recombinant expression of wild-type and mutant enzymes in Spodoptera frugiperda Sf9 cells via baculovirus transfection system, the enzyme is cloned with C-terminal BRIL soluble module (thermostabilized apocytochrome b562RIL) and an N-terminal Flag epitope followed by a tobacco etch virus protease site [Vasiliauskaite-Brooks 2018]; gene ASAH1, quantitative RT-PCR enzyme expression analysis [Leclerc 2019]
Cloning in Homo sapiens: recombinant overexpression of C-terminally His6-tagged extracellular region of human nCDase (residues 99-780) lacking the flexible O-glycosylated mucin box in Spodoptera frugiperda Sf9 cells, the enzyme is secreted [Airola 2015]
Purification in Homo sapiens: 4454fold [Bernardo 1995]; 501fold [Linke 1999]; recombinant AC expressed in CHO cells from the culture media, 58fold [He 2003]; concanavalin A column chromatography, Blue Sepharose column chromatography, and Superose 12 gel filtration [Park 2010]; recombinant enzyme from insect cells [Bhabak 2012a]; recombinant enzyme partially from SF9 cells [Bhabak 2012b]; recombinant His-tagged wild-type and mutant enzymes by nickel affinity chromatography and gel filtration [Gebai 2018]; recombinant BRIL-fusion FLAG-tagged wild-type and mutant enzymes from Spodoptera frugiperda Sf9 cells by immunoaffinity and FLAG-tag affinity chromatography, the FLAG-tag is cleaved off by TEV protease, followed by gel filtration. The purified E33G ACER3 mutant is highly unstable during purification [Vasiliauskaite-Brooks 2018]; recombinant secreted His6-tagged nCDase (residues 99-780) from Spodoptera frugiperda Sf9 cells by nickel affinity chromatography and gel filtration [Airola 2015]
Application in Homo sapiens: medicine (patients with the lipid storage disorder, the Farber disease, have a marked AC deficiency) [He 2003]; medicine (Farber disease is diagnosed by the demonstration of reduced acid ceramidase activity, abnormally high ceramide levels in cultured cells, biopsy samples or urine, and the presence of Farber bodies, comma-shaped curvilinear tubular structures. The enzyme is likely to continue to be a target for new drug development in cancer and other disorders) [Park 2006]; medicine (downregulation of acid ceramidase increases sensitivity to radiation) [Mahdy 2009]; drug development (development of small molecule drugs, that inhibit AC enzyme activity, is a promising approach for improving standard cancer therapy and patient's clinical outcomes) [Liu 2009]; medicine (inhibition of acid ceramidase is useful in cancer treatment) [Park 2010]; medicine (in human prostate tissues, acid ceramidase and cathepsin B overexpression are strongly associated and may relate to poor outcome) [Beckham 2012]; medicine (because of its central role in the ceramide metabolism, the enzyme may offer a novel molecular target in disorders with dysfunctional ceramide-mediated signaling) [Pizzirani 2015]; pharmacology (enzyme inhibition may be beneficial in cancer therapy) [Bai 2018]; analysis (development of a method for the specific visualization of catalytically active acid ceramidase in intracellular compartments is crucial for diagnosis and follow-up of therapeutic strategies in diseases linked to altered enzyme activity) [Ordonez 2019]
Names used in Homo sapiens: AC (acid ceramidase) [He 2003]; acid ceramidase [He 2003, Elojeimy 2006, Chavez 2005, Monick 2004, Houben 2006, Park 2006, Saad 2007, Shtraizent 2008, Sun 2008, Mao 2008, Lucki 2009, Mahdy 2009, Liu 2009, Eliyahu 2010, Xu 2010, Canals 2011, Park 2010, Beckham 2012, Jenkins 2011, Lucki 2012a, Pizzirani 2015, Morad 2013, Bhabak 2012a, Bhabak 2012b, Bhabak 2013a]; acid ceramidase [Cheng 2013, Camacho 2013, Lucki 2012b, Alves 2013, Beckham 2013, Realini 2013, Azuma 2018, Bai 2018, Baduva 2019, Ferraz 2016, Ordonez 2019, Tan 2019, Gebai 2018, Leclerc 2019, Doan 2017]; N-acylsphingosine deacylase [He 2003, Park 2006, Park 2010, Ferraz 2016]; CDase [Hwang 2005, Galadari 2006, Houben 2006, Ito 2014]; N-CDase [Hwang 2005, Duan 2007b]; neutral ceramidase [Hwang 2005, Galadari 2006, Monick 2004, Houben 2006, Duan 2007b, Ohlsson 2007, Mao 2008, Xu 2010, O’Neill 2011, Canals 2011, Ito 2014, Bhabak 2012a, Bhabak 2012b, Bhabak 2013a, Bhabak 2013b, Coant 2019, Sakamoto 2018, Malinina 2015, Airola 2015]; CER2 [Xu 2006]; Golgi alkaline ceramidase [Xu 2006]; AC [Chavez 2005]; aCDase [Houben 2006, Canals 2011, Jenkins 2011, Bhabak 2012a, Bhabak 2012b, Bhabak 2013a, Bai 2018, Gebai 2018]; alkaline ceramidase [Houben 2006, Xu 2010, Canals 2011]; alkCDase-1 [Houben 2006]; alkCDase-2 [Houben 2006]; nCDase [Houben 2006, O’Neill 2011, Canals 2011, Bhabak 2012a, Bhabak 2012b, Bhabak 2013a, Bhabak 2013b, Coant 2019, Sakamoto 2018, Airola 2015]; phytoalkaline ceramidase [Houben 2006]; phytoCDase [Houben 2006]; ASAH1 [Kim 2008, Lucki 2009, Lucki 2012a, Bhabak 2012b, Bhabak 2013a, Camacho 2013, Lucki 2012b, Azuma 2018, Baduva 2019, Ferraz 2016, Tan 2019, Gebai 2018, Leclerc 2019, Doan 2017]; alkaline ceramidase 1 [Sun 2008]; haCER1 [Sun 2008]; alkaline ceramidase 1 (ACER1) [Mao 2008]; alkaline ceramidase 2 (ACER2) [Mao 2008]; alkaline ceramidase 3 (ACER3) [Mao 2008]; ceramidase [Mao 2008, Lucki 2009]; ACER2 [Sun 2009, Xu 2010, Mao 2010, Hu 2010, Sun 2010]; alkaline ceramidase 2 [Sun 2009, Mao 2010, Hu 2010, Sun 2010]; ACER1 [Xu 2010, Mao 2010]; ACER3 [Xu 2010, Mao 2010, Hu 2010, Vasiliauskaite-Brooks 2018]; (dihydro)ceramidase [Mao 2010]; ACER-2 [Mao 2010]; alkaline ceramidase 3 [Hu 2010, Vasiliauskaite-Brooks 2018]; ACER1 (gene name of alkaline ceramidase isoform) [Canals 2011]; ACER2 (gene name of alkaline ceramidase isoform) [Canals 2011]; ACER3 (gene name of alkaline ceramidase isoform) [Canals 2011]; alkCDase [Canals 2011]; ASAH1 (gene name of acid ceramidase) [Canals 2011]
Names used in Homo sapiens: ASAH2 (gene name of neutral ceramidase) [Canals 2011]; ASAH3 (gene name of alkaline ceramidase) [Canals 2011]; ASAH2 [Bhabak 2012b, Bhabak 2013a]; N-acylsphingosine amidohydrolase 2 [Bhabak 2012b, Bhabak 2013a, Coant 2019]; ASAH-1 [Realini 2013]; N-acylsphingosine amidohydrolase-1 [Realini 2013]; ASAH2B [Coant 2019]; N-acylsphingosine aminohydrolase [Baduva 2019]; ACER type 3 [Vasiliauskaite-Brooks 2018]; intramembrane ceramidase [Vasiliauskaite-Brooks 2018]; adiponectin receptor [Vasiliauskaite-Brooks 2017]; ADIPOR2 [Vasiliauskaite-Brooks 2017]
pH Optimum in Homo sapiens: 4 assay at, substrate ceramide [Gebai 2018]; 5 assay at, autolytic cleavage [Gebai 2018]

References:
[Bernardo 1995] Bernardo, K.; Hurwitz, R.; Zenk, T.; Desnick, R.J.; Ferlinz, K.; Schuchman, E.H.; Sandhoff, K. Purification, characterization, and biosynthesis of human acid ceramidase (1995), J. Biol. Chem., 270, 11098-11102.
[Linke 1999] Linke, T.; Lansmann, S.; Sandhoff, K. Purification of acid ceramidase from human pacenta (1999), Methods Enzymol., 311, 201-207.
[He 2003] He, X.; Okino, N.; Dhami, R.; Dagan, A.; Gatt, S.; Schulze, H.; Sandhoff, K.; Schuchman, E.H. Purification and characterization of recombinant, human acid ceramidase. Catalytic reactions and interactions with acid sphingomyelinase (2003), J. Biol. Chem., 278, 32978-32986.
[Hwang 2005] Hwang, Y.H.; Tani, M.; Nakagawa, T.; Okino, N.; Ito, M. Subcellular localization of human neutral ceramidase expressed in HEK293 cells (2005), Biochem. Biophys. Res. Commun., 331, 37-42.
[Galadari 2006] Galadari, S.; Wu, B.X.; Mao, C.; Roddy, P.; El Bawab, S.; Hannun, Y.A. Identification of a novel amidase motif in neutral ceramidase (2006), Biochem. J., 393, 687-695.
[Xu 2006] Xu, R.; Jin, J.; Hu, W.; Sun, W.; Bielawski, J.; Szulc, Z.; Taha, T.; Obeid, L.M.; Mao, C. Golgi alkaline ceramidase regulates cell proliferation and survival by controlling levels of sphingosine and S1P (2006), FASEB J., 20, 1813-1825.
[Elojeimy 2006] Elojeimy, S.; Holman, D.H.; Liu, X.; El-Zawahry, A.; Villani, M.; Cheng, J.C.; Mahdy, A.; Zeidan, Y.; Bielwaska, A.; Hannun, Y.A.; Norris, J.S. New insights on the use of desipramine as an inhibitor for acid ceramidase (2006), FEBS Lett., 580, 4751-4756.
[Chavez 2005] Chavez, J.A.; Holland, W.L.; Baer, J.; Sandhoff, K.; Summers, S.A. Acid ceramidase overexpression prevents the inhibitory effects of saturated fatty acids on insulin signaling (2005), J. Biol. Chem., 280, 20148-20153.
[Monick 2004] Monick, M.M.; Mallampalli, R.K.; Bradford, M.; McCoy, D.; Gross, T.J.; Flaherty, D.M.; Powers, L.S.; Cameron, K.; Kelly, S.; Merrill, A.H.; Hunninghake, G.W. Cooperative prosurvival activity by ERK and Akt in human alveolar macrophages is dependent on high levels of acid ceramidase activity (2004), J. Immunol., 173, 123-135.
[Houben 2006] Houben, E.; Holleran, W.M.; Yaginuma, T.; Mao, C.; Obeid, L.M.; Rogiers, V.; Takagi, Y.; Elias, P.M.; Uchida, Y. Differentiation-associated expression of ceramidase isoforms in cultured keratinocytes and epidermis (2006), J. Lipid Res., 47, 1063-1070.
[Duan 2007b] Duan, R. Sphingomyelinase and ceramidase in the intestinal tract (2007), Eur. J. Lipid Sci. Technol., 109, 987-993.
[Park 2006] Park, J.; Schuchman, E.H. Acid ceramidase and human disease (2006), Biochim. Biophys. Acta, 1758, 2133-2138.
[Ohlsson 2007] Ohlsson, L.; Palmberg, C.; Duan, R.D.; Olsson, M.; Bergman, T.; Nilsson, A. Purification and characterization of human intestinal neutral ceramidase (2007), Biochimie, 89, 950-960.
[Saad 2007] Saad, A.F.; Meacham, W.D.; Bai, A.; Anelli, V.; Elojeimy, S.; Mahdy, A.E.; Turner, L.S.; Cheng, J.; Bielawska, A.; Bielawski, J.; Keane, T.E.; Obeid, L.M.; Hannun, Y.A.; Norris, J.S.; Liu, X. The functional effects of acid ceramidase overexpression in prostate cancer progression and resistance to chemotherapy (2007), Cancer Biol. Ther., 6, 1455-1460.
[Kim 2008] Kim, H.L.; Satta, Y. Population genetic analysis of the N-acylsphingosine amidohydrolase gene associated with mental activity in humans (2008), Genetics, 178, 1505-1515.
[Shtraizent 2008] Shtraizent, N.; Eliyahu, E.; Park, J.H.; He, X.; Shalgi, R.; Schuchman, E.H. Autoproteolytic cleavage and activation of human acid ceramidase (2008), J. Biol. Chem., 283, 11253-11259.
[Sun 2008] Sun, W.; Xu, R.; Hu, W.; Jin, J.; Crellin, H.A.; Bielawski, J.; Szulc, Z.M.; Thiers, B.H.; Obeid, L.M.; Mao, C. Upregulation of the human alkaline ceramidase 1 and acid ceramidase mediates calcium-induced differentiation of epidermal keratinocytes (2008), J. Invest. Dermatol., 128, 389-397.
[Mao 2008] Mao, C.; Obeid, L.M. Ceramidases: regulators of cellular responses mediated by ceramide, sphingosine, and sphingosine-1-phosphate (2008), Biochim. Biophys. Acta, 1781, 424-434.
[Lucki 2009] Lucki, N.; Sewer, M.B. The cAMP-responsive element binding protein (CREB) regulates the expression of acid ceramidase (ASAH1) in H295R human adrenocortical cells (2009), Biochim. Biophys. Acta, 1791, 706-713.
[Sun 2009] Sun, W.; Hu, W.; Xu, R.; Jin, J.; Szulc, Z.M.; Zhang, G.; Galadari, S.H.; Obeid, L.M.; Mao, C. Alkaline ceramidase 2 regulates beta1 integrin maturation and cell adhesion (2009), FASEB J., 23, 656-666.
[Mahdy 2009] Mahdy, A.E.; Cheng, J.C.; Li, J.; Elojeimy, S.; Meacham, W.D.; Turner, L.S.; Bai, A.; Gault, C.R.; McPherson, A.S.; Garcia, N.; Beckham, T.H.; Saad, A.; Bielawska, A.; Bielawski, J.; Hannun, Y.A.; Keane, T.E.; Taha, M.I.; Hammouda, H.M.; Norris, J.S.; Liu, X. Acid ceramidase upregulation in prostate cancer cells confers resistance to radiation: AC inhibition, a potential radiosensitizer (2009), Mol. Ther., 17, 430-438.
[Liu 2009] Liu, X.; Cheng, J.C.; Turner, L.S.; Elojeimy, S.; Beckham, T.H.; Bielawska, A.; Keane, T.E.; Hannun, Y.A.; Norris, J.S. Acid ceramidase upregulation in prostate cancer: role in tumor development and implications for therapy (2009), Expert Opin. Ther. Targets, 13, 1449-1458.
[Eliyahu 2010] Eliyahu, E.; Shtraizent, N.; Martinuzzi, K.; Barritt, J.; He, X.; Wei, H.; Chaubal, S.; Copperman, A.B.; Schuchman, E.H. Acid ceramidase improves the quality of oocytes and embryos and the outcome of in vitro fertilization (2010), FASEB J., 24, 1229-1238.
[Xu 2010] Xu, R.; Sun, W.; Jin, J.; Obeid, L.M.; Mao, C. Role of alkaline ceramidases in the generation of sphingosine and its phosphate in erythrocytes (2010), FASEB J., 24, 2507-2515.
[Mao 2010] Mao, Z.; Sun, W.; Xu, R.; Novgorodov, S.; Szulc, Z.M.; Bielawski, J.; Obeid, L.M.; Mao, C. Alkaline ceramidase 2 (ACER2) and its product dihydrosphingosine mediate the cytotoxicity of 4-HPR in tumor cells (2010), J. Biol. Chem., 285, 29087-29090.
[Hu 2010] Hu, W.; Xu, R.; Sun, W.; Szulc, Z.M.; Bielawski, J.; Obeid, L.M.; Mao, C. Alkaline ceramidase 3 (ACER3) hydrolyzes unsaturated long-chain ceramides, and its down-regulation inhibits both cell proliferation and apoptosis (2010), J. Biol. Chem., 285, 7964-7976.
[Sun 2010] Sun, W.; Jin, J.; Xu, R.; Hu, W.; Szulc, Z.M.; Bielawski, J.; Obeid, L.M.; Mao, C. Substrate specificity, membrane topology, and activity regulation of human alkaline ceramidase 2 (ACER2) (2010), J. Biol. Chem., 285, 8995-9007.
[O’Neill 2011] O’Neill, S.M.; Houck, K.L.; Yun, J.K.; Fox, T.E.; Kester, M. AP-1 binding transcriptionally regulates human neutral ceramidase (2011), Arch. Biochem. Biophys., 511, 31-39.
[Canals 2011] Canals, D.; Perry, D.M.; Jenkins, R.W.; Hannun, Y.A. Drug targeting of sphingolipid metabolism: sphingomyelinases and ceramidases (2011), Br. J. Pharmacol., 163, 694-712.
[Park 2010] Park, J.; Yoon, S. Ceramide, a crucial functional lipid, and its metabolic regulation by acid ceramidase (2010), Food Sci. Biotechnol., 19, 859-864.
[Beckham 2012] Beckham, T.H.; Lu, P.; Cheng, J.C.; Zhao, D.; Turner, L.S.; Zhang, X.; Hoffman, S.; Armeson, K.E.; Liu, A.; Marrison, T.; Hannun, Y.A.; Liu, X. Acid ceramidase-mediated production of sphingosine 1-phosphate promotes prostate cancer invasion through upregulation of cathepsin B (2012), Int. J. Cancer, 131, 2034-2043.
[Jenkins 2011] Jenkins, R.W.; Clarke, C.J.; Canals, D.; Snider, A.J.; Gault, C.R.; Heffernan-Stroud, L.; Wu, B.X.; Simbari, F.; Roddy, P.; Kitatani, K.; Obeid, L.M.; Hannun, Y.A. Regulation of CC ligand 5/RANTES by acid sphingomyelinase and acid ceramidase (2011), J. Biol. Chem., 286, 13292-13303.
[Lucki 2012a] Lucki, N.C.; Bandyopadhyay, S.; Wang, E.; Merrill, A.H.; Sewer, M.B. Acid ceramidase (ASAH1) is a global regulator of steroidogenic capacity and adrenocortical gene expression (2012), Mol. Endocrinol., 26, 228-243.
[Pizzirani 2015] Pizzirani, D.; Bach, A.; Realini, N.; Armirotti, A.; Mengatto, L.; Bauer, I.; Girotto, S.; Pagliuca, C.; De Vivo, M.; Summa, M.; Ribeiro, A.; Piomelli, D. Benzoxazolone carboxamides: potent and systemically active inhibitors of intracellular acid ceramidase (2015), Angew. Chem. Int. Ed. Engl., 54, 485-489.
[Morad 2013] Morad, S.; Levin, J.; Tan, S.; Fox, T.; Feith, D.; Cabot, M. Novel off-target effect of tamoxifen - inhibition of acid ceramidase activity in cancer cells (2013), Biochim. Biophys. Acta, 1831, 1657-1664.
[Ito 2014] Ito, M.; Okino, N.; Tani, M. New insight into the structure, reaction mechanism, and biological functions of neutral ceramidase (2014), Biochim. Biophys. Acta, 1841, 682-691.
[Bhabak 2012a] Bhabak, K.; Proksch, D.; Redmer, S.; Arenz, C. Novel fluorescent ceramide derivatives for probing ceramidase substrate specificity (2012), Bioorg. Med. Chem., 20, 6154-6161.
[Bhabak 2012b] Bhabak, K.; Arenz, C. Novel amide- and sulfonamide-based aromatic ethanolamines: Effects of various substituents on the inhibition of acid and neutral ceramidases (2012), Bioorg. Med. Chem., 20, 6162-6170.
[Bhabak 2013a] Bhabak, K.P.; Kleuser, B.; Huwiler, A.; Arenz, C. Effective inhibition of acid and neutral ceramidases by novel B-13 and LCL-464 analogues (2013), Bioorg. Med. Chem., 21, 874-882.
[Bhabak 2013b] Bhabak, K.P.; Hauser, A.; Redmer, S.; Banhart, S.; Heuer, D.; Arenz, C. Development of a novel FRET probe for the real-time determination of ceramidase activity (2013), ChemBioChem, 14, 1049-1052.
[Cheng 2013] Cheng, J.; Bai, A.; Beckham, T.; Tucker Marrison, S.; Yount, C.; Young, K.; Lu, P.; Bartlett, A.; Wu, B.; Keane, B.; Armeson, K.; Marshall, D.; Keane, T.; Smith, M.; Ellen Jones, E.; Drake Jr., R.; Bielawska, A.; Norris, J.; Liu, X. Radiation-induced acid ceramidase confers prostate cancer resistance and tumor relapse (2013), J. Clin. Invest., 123, 4344-4358.
[Camacho 2013] Camacho, L.; Meca-Cortes, O.; Abad, J.L.; Garcia, S.; Rubio, N.; Diaz, A.; Celia-Terrassa, T.; Cingolani, F.; Bermudo, R.; Fernandez, P.L.; Blanco, J.; Delgado, A.; Casas, J.; Fabrias, G.; Thomson, T.M. Acid ceramidase as a therapeutic target in metastatic prostate cancer (2013), J. Lipid Res., 54, 1207-1220.
[Lucki 2012b] Lucki, N.C.; Li, D.; Bandyopadhyay, S.; Wang, E.; Merrill, A.H.; Sewer, M.B. Acid ceramidase (ASAH1) represses steroidogenic factor 1-dependent gene transcription in H295R human adrenocortical cells by binding to the receptor (2012), Mol. Cell. Biol., 32, 4419-4431.
[Alves 2013] Alves, M.; Trionnaire, E.; Ribeiro, I.; Carpentier, S.; Harzer, K.; Levade, T.; Ribeiro, M. Molecular basis of acid ceramidase deficiency in a neonatal form of Farber disease: identification of the first large deletion in ASAH1 gene (2013), Mol. Genet. Metab., 109, 276-281.
[Beckham 2013] Beckham, T.H.; Cheng, J.C.; Lu, P.; Marrison, S.T.; Norris, J.S.; Liu, X. Acid ceramidase promotes nuclear export of PTEN through sphingosine 1-phosphate mediated Akt signaling (2013), PLoS ONE, 8, e76593.
[Realini 2013] Realini, N.; Solorzano, C.; Pagliuca, C.; Pizzirani, D.; Armirotti, A.; Luciani, R.; Costi, M.P.; Bandiera, T.; Piomelli, D. Discovery of highly potent acid ceramidase inhibitors with in vitro tumor chemosensitizing activity (2013), Sci. Rep., 3, 1035.
[Coant 2019] Coant, N.; Hannun, Y.A. Neutral ceramidase advances in mechanisms, cell regulation, and roles in cancer (2019), Adv. Biol. Regul., 71, 141-146 .
[Azuma 2018] Azuma, M.M.; Balani, P.; Boisvert, H.; Gil, M.; Egashira, K.; Yamaguchi, T.; Hasturk, H.; Duncan, M.; Kawai, T.; Movila, A. Endogenous acid ceramidase protects epithelial cells from Porphyromonas gingivalis-induced inflammation in vitro (2018), Biochem. Biophys. Res. Commun., 495, 2383-2389 .
[Bai 2018] Bai, A.; Bielawska, A.; Rahmaniyan, M.; Kraveka, J.M.; Bielawski, J.; Hannun, Y.A. Dose dependent actions of LCL521 on acid ceramidase and key sphingolipid metabolites (2018), Bioorg. Med. Chem., 26, 6067-6075 .
[Baduva 2019] Baduva, K.; Buechter, L.; Kreyenkamp, K.; Westphal, L.; Wilker, B.; Kohnen, M.; Schuchman, E.H.; Edwards, M.J.; Becker, K.A.; Gulbins, E.; Carpinteiro, A. Signalling effects induced by acid ceramidase in human epithelial or leukemic cell lines (2019), Cell. Physiol. Biochem., 52, 1092-1102 .
[Ferraz 2016] Ferraz, M.J.; Marques, A.R.; Appelman, M.D.; Verhoek, M.; Strijland, A.; Mirzaian, M.; Scheij, S.; Ouairy, C.M.; Lahav, D.; Wisse, P.; Overkleeft, H.S.; Boot, R.G.; Aerts, J.M. Lysosomal glycosphingolipid catabolism by acid ceramidase formation of glycosphingoid bases during deficiency of glycosidases (2016), FEBS Lett., 590, 716-725 .
[Ordonez 2019] Ordonez, Y.F.; Abad, J.L.; Aseeri, M.; Casas, J.; Garcia, V.; Casasampere, M.; Schuchman, E.H.; Levade, T.; Delgado, A.; Triola, G.; Fabrias, G. Activity-based imaging of acid ceramidase in living cells (2019), J. Am. Chem. Soc., 141, 7736-7742 .
[Sakamoto 2018] Sakamoto, W.; Coant, N.; Canals, D.; Obeid, L.M.; Hannun, Y.A. Functions of neutral ceramidase in the Golgi apparatus (2018), J. Lipid Res., 59, 2116-2125 .
[Tan 2019] Tan, S.F.; Dunton, W.; Liu, X.; Fox, T.E.; Morad, S.A.F.; Desai, D.; Doi, K.; Conaway, M.R.; Amin, S.; Claxton, D.F.; Wang, H.G.; Kester, M.; Cabot, M.C.; Feith, D.J.; Loughran, T.P. Acid ceramidase promotes drug resistance in acute myeloid leukemia through NF-kappaB-dependent P-glycoprotein upregulation (2019), J. Lipid Res., 60, 1078-1086 .
[Gebai 2018] Gebai, A.; Gorelik, A.; Li, Z.; Illes, K.; Nagar, B. Structural basis for the activation of acid ceramidase (2018), Nat. Commun., 9, 1621 .
[Vasiliauskaite-Brooks 2018] Vasiliauskaite-Brooks, I.; Healey, R.D.; Rochaix, P.; Saint-Paul, J.; Sounier, R.; Grison, C.; Waltrich-Augusto, T.; Fortier, M.; Hoh, F.; Saied, E.M.; Arenz, C.; Basu, S.; Leyrat, C.; Granier, S. Structure of a human intramembrane ceramidase explains enzymatic dysfunction found in leukodystrophy (2018), Nat. Commun., 9, 5437 .
[Vasiliauskaite-Brooks 2017] Vasiliauskaite-Brooks, I.; Sounier, R.; Rochaix, P.; Bellot, G.; Fortier, M.; Hoh, F.; De Colibus, L.; Bechara, C.; Saied, E.M.; Arenz, C.; Leyrat, C.; Granier, S. Structural insights into adiponectin receptors suggest ceramidase activity (2017), Nature, 544, 120-123 .
[Leclerc 2019] Leclerc, J.; Garandeau, D.; Pandiani, C.; Gaudel, C.; Bille, K.; Nottet, N.; Garcia, V.; Colosetti, P.; Pagnotta, S.; Bahadoran, P.; Tondeur, G.; Mograbi, B.; Dalle, S.; Caramel, J.; Levade, T.; Ballotti, R.; Andrieu-Abadie, N.; Bertolotto, C. Lysosomal acid ceramidase ASAH1 controls the transition between invasive and proliferative phenotype in melanoma cells (2019), Oncogene, 38, 1282-1295 .
[Doan 2017] Doan, N.B.; Nguyen, H.S.; Al-Gizawiy, M.M.; Mueller, W.M.; Sabbadini, R.A.; Rand, S.D.; Connelly, J.M.; Chitambar, C.R.; Schmainda, K.M.; Mirza, S.P. Acid ceramidase confers radioresistance to glioblastoma cells (2017), Oncol. Rep., 38, 1932-1940 .
[Malinina 2015] Malinina, L.; Brown, R.E. Catalytic mechanism of eukaryotic neutral ceramidase (2015), Structure, 23, 1371-1372 .
[Airola 2015] Airola, M.V.; Allen, W.J.; Pulkoski-Gross, M.J.; Obeid, L.M.; Rizzo, R.C.; Hannun, Y.A. Structural basis for ceramide recognition and hydrolysis by human neutral ceramidase (2015), Structure, 23, 1482-1491 .